PLCD1: pathway-derived functional interactions
Reactome functional interaction network. Organism: Homo sapiens.

PLCD1 is acted on by [expression control] HNF4A.